Physiome JSim model: CompDecayTutorial_0

MODEL NUMBER: 0230 MODEL NAME: CompDecayTutorial SHORT DESCRIPTION: Models single compartment with decay, no change, or synthesis of substrate. enables units in the model END FIGURE:
+--------------------------------------+ | V C(t) | | | | G | +--------------------------------------+
DETAILED DESCRIPTION:
This is a tutorial model for decay (G<0), no change (G=0), or synthesis (G>0). This is a single compartment model.
KEY WORDS: Course, compartment, compartmental, tutorial, synthesis, constant, decay
REFERENCES: None.
REVISION HISTORY:
JSim SOFTWARE COPYRIGHT AND REQUEST FOR ACKNOWLEDGMENT OF USE:
JSim software was developed with support from NIH grants HL088516, and HL073598. Please cite these grants in any publication for which this software is used and send one reprint of published abstracts or articles to the address given below. Academic use is unrestricted. Software may be copied so long as this copyright notice is included.
Contact Information:
The National Simulation Resource, Director J. B. Bassingthwaighte, Department of Bioengineering, University of Washington, Seattle, WA 98195-5061


Rules and equations
- d(C)/dt = G / V * C * 0.0166667
- analyticC = C0 * exp(G / V * time * 0.0166667)

Parameters
C mM; V = 0.05 ml; C0 = 1 mM; G = -3 ml/min

Initial assignments
- C = C0